Organism: Homo sapiens
Source: DisGeNet, disease

Members (86):
1. ABL1, ACTC1, ACY1, AKT1, ALDH2, ALDH4A1, ANXA4, AOPEP, ARG1, ATP5F1B, BCAT2, CAT, CCDC134, CCND1, CDH1, CDKN2A, CEBPA, CFL1, CHN2, CISH, COG4, COL23A1, CPS1, DDX54, DPP10, EFNB2, EGF, EIF4EBP1, ERGIC3, EXOSC2, FOXM1, FTH1, GJB1, GSTA4, GSTO1, GSTP1, HADH, HIGD2A, HRAS, IFT88, IGF2, IGFBP1, IL6, IRS1, KRT8, MAGED4, MAP2K7, MAPK8, MAPK9, MDM2
2. MGMT, MPO, MUC1, NOP16, NR1I3, PBLD, PEBP1, PHB1, PIM1, PRICKLE2, PRKAA1, PRKG1, PSCA, PSD2, PTGS2, SERPINB3, SIRPA, SIX3, SLC52A3, SOCS4, SOD2, STAT3, STAT5A, TMEM132D, TNK2, TPM4, TRIO, TRIT1, TSC2, TTLL9, UQCR11, VEGFA, WSCD1, YIF1A, ZBTB20, ZBTB8OS

Category: Precancerous Conditions